5-aminopentanoate:2-oxoglutarate aminotransferase
KEGG reaction R02274

Equation
5-Aminopentanoate + 2-Oxoglutarate <=> 5-Oxopentanoate + L-Glutamate

Compounds
* L-Glutamate (C00025, C5H9NO4)
* 2-Oxoglutarate (C00026, C5H6O5)
* 5-Aminopentanoate (C00431, C5H11NO2)
* 5-Oxopentanoate (C03273, C5H8O3)

Substrate-product pairs
* L-Glutamate / 2-Oxoglutarate (RC00006)
* 5-Aminopentanoate / 5-Oxopentanoate (RC00062)

Pathways
* Lysine degradation (map00310)
* Metabolic pathways (map01100)
* Microbial metabolism in diverse environments (map01120)

Modules
* Lysine degradation, bacteria, L-lysine => succinate (M00956)
* Lysine degradation, bacteria, L-lysine => glutarate => succinate/acetyl-CoA (M00957)

Enzymes
* 5-aminovalerate transaminase (EC 2.6.1.48)

Orthologs
* 4-aminobutyrate aminotransferase / (S)-3-amino-2-methylpropionate transaminase / 5-aminovalerate transaminase (gabT, K07250): E. coli gabT
* 5-aminovalerate/4-aminobutyrate aminotransferase (davT, gabT, K14268)

Cross-references
* RHEA: 10215
